Organism: Homo sapiens
Source: PhosphoSitePlus regulatory sites

Modified sites with a known effect (1):
- Y180 phosphorylation: YTLLNENyVEDDDNM | domain NMT | function: molecular association, regulation; enzymatic activity, induced | protein binding: LYN (induced) | PMID 11594778

Protein: NMT1 (N-myristoyltransferase 1)
Protein type: EC 2.3.1.97; Motility/polarity/chemotaxis; Transferase
UniProt: P30419
